Pentachlorophenol degradation: steps and enzymes across species

Class: Xenobiotic degradation. Curated in 1 organisms.

Members:
- 2,6-dichloro-p-hydroquinone 1,2-dioxygenase (EC 1.13.11.-), 1 protein: 2,6-dichlorohydroquinone + O2 = (2E,4E)-2,6-dichloro-4-hydroxy-6-oxohexa-2,4-dienoate
- Pentachlorophenol 4-monooxygenase (EC 1.14.13.50), 1 protein: pentachlorophenol + NADPH + O2 + H(+) = 2,3,5,6-tetrachloro-1,4-benzoquinone + chloride + NADP(+) + H2O; 2,3,5,6-tetrachlorophenol + NADPH + O2 = 2,3,5,6-tetrachlorohydroquinone + NADP(+) + H2O
- Tetrachloro-p-hydroquinone reductive dehalogenase (EC 1.21.4.5), 1 protein: 2,3,6-trichlorohydroquinone + glutathione disulfide + chloride = 2,3,5,6-tetrachlorohydroquinone + 2 glutathione; 2,6-dichlorohydroquinone + glutathione disulfide + chloride + H(+) = 2,3,6-trichlorohydroquinone + 2 glutathione
- Tetrachlorobenzoquinone reductase (EC 1.1.1.404), 1 protein: 2,3,5,6-tetrachlorohydroquinone + NAD(+) + H(+) = 2,3,5,6-tetrachloro-1,4-benzoquinone + NADH
- Maleylacetate reductase (EC 1.3.1.32, 1.3.1.-), 1 protein: 2-chloromaleylacetate + NADH = maleylacetate + chloride + NAD(+); 3-oxoadipate + NAD(+) = maleylacetate + NADH + H(+); 3-oxoadipate + NADP(+) = maleylacetate + NADPH + H(+)
